reevesioside F
Sus scrofa, Comparative Toxicogenomics Database, MeSH C585486

Reevesioside F results in decreased activity of protein:
- ATP1A1 (PMID 28438630)

Reevesioside F results in decreased cleavage of protein:
- CASP3 (PMID 28438630)

Effects on cell and tissue processes:
- reevesioside F results in decreased induction by virus of host apoptotic process, in Testis, Epithelial Cells, Cell Line (PMID 28438630)
- reevesioside F results in decreased positive regulation of viral life cycle, in Testis, Epithelial Cells, Cell Line (PMID 28438630)
